C1c-C2b:C6a-*:N1a+R-N2b+R; N1a-N2b:*-O1b:C1c-C2b
KEGG reaction class RC02343 (atom-type changes at the reaction centre, the different atoms and the matched atoms)

Substrate-product pairs:
* Amino acid / Aliphatic aldoxime

Reactions:
* Amino acid + 2 Oxygen + 2 NADPH + 2 H+ <=> Aldoxime + 2 NADP+ + 3 H2O + CO2 (R08684)
